Pathway: L-arginine biosynthesis
Organism: Listeria monocytogenes serovar 1/2a (strain ATCC BAA-679 / EGD-e)

Class: Amino-acid biosynthesis

Regulator: Arginine repressor, gene argR (lmo1367), UniProt Q8Y7B9
  Location: Cytoplasm
  Function: Regulates arginine biosynthesis genes.

Sub-pathway: L-ornithine and N-acetyl-L-glutamate from L-glutamate and N(2)-acetyl-L-ornithine (cyclic)
Step 1 of 1: Arginine biosynthesis bifunctional protein ArgJ, gene argJ (lmo1590), UniProt Q8Y6U2, EC 2.3.1.35, 2.3.1.1
  N(2)-acetyl-L-ornithine + L-glutamate = N-acetyl-L-glutamate + L-ornithine [RHEA:15349]
  L-glutamate + acetyl-CoA = N-acetyl-L-glutamate + CoA + H(+) [RHEA:24292]
  Location: Cytoplasm
  Function: Catalyzes two activities which are involved in the cyclic version of arginine biosynthesis: the synthesis of N-acetylglutamate from glutamate and acetyl-CoA as the acetyl donor, and of ornithine by transacetylation between N(2)-acetylornithine and glutamate.
  Evidence for the pathway: by sequence model

Sub-pathway: N(2)-acetyl-L-ornithine from L-glutamate
Step 1 of 4: Arginine biosynthesis bifunctional protein ArgJ, gene argJ (lmo1590), UniProt Q8Y6U2, EC 2.3.1.35, 2.3.1.1
  N(2)-acetyl-L-ornithine + L-glutamate = N-acetyl-L-glutamate + L-ornithine [RHEA:15349]
  L-glutamate + acetyl-CoA = N-acetyl-L-glutamate + CoA + H(+) [RHEA:24292]
  Location: Cytoplasm
  Function: Catalyzes two activities which are involved in the cyclic version of arginine biosynthesis: the synthesis of N-acetylglutamate from glutamate and acetyl-CoA as the acetyl donor, and of ornithine by transacetylation between N(2)-acetylornithine and glutamate.
  Evidence for the pathway: by sequence model
Step 2 of 4: Acetylglutamate kinase, gene argB (lmo1589), UniProt Q8Y6U3, EC 2.7.2.8
  N-acetyl-L-glutamate + ATP = N-acetyl-L-glutamyl 5-phosphate + ADP [RHEA:14629]
  Location: Cytoplasm
  Function: Catalyzes the ATP-dependent phosphorylation of N-acetyl-L-glutamate.
  Evidence for the pathway: by sequence model
Step 3 of 4: N-acetyl-gamma-glutamyl-phosphate reductase, gene argC (lmo1591), UniProt Q8Y6U1, EC 1.2.1.38
  N-acetyl-L-glutamate 5-semialdehyde + phosphate + NADP(+) = N-acetyl-L-glutamyl 5-phosphate + NADPH + H(+) [RHEA:21588]
  Location: Cytoplasm
  Evidence for the pathway: by sequence model
Step 4 of 4: Acetylornithine aminotransferase, gene argD (lmo1588), UniProt Q8Y6U4, EC 2.6.1.11
  N(2)-acetyl-L-ornithine + 2-oxoglutarate = N-acetyl-L-glutamate 5-semialdehyde + L-glutamate [RHEA:18049]
  Cofactors: pyridoxal 5'-phosphate
  Location: Cytoplasm
  Evidence for the pathway: by sequence model

Sub-pathway: carbamoyl phosphate from bicarbonate
Step 1 of 1: Carbamoyl phosphate synthase small chain, gene carA (lmo1836), UniProt Q8Y664, EC 6.3.5.5
  hydrogencarbonate + L-glutamine + 2 ATP + H2O = carbamoyl phosphate + L-glutamate + 2 ADP + phosphate + 2 H(+) [RHEA:18633]
  L-glutamine + H2O = L-glutamate + NH4(+) [RHEA:15889]
  Function: Small subunit of the glutamine-dependent carbamoyl phosphate synthetase (CPSase). CPSase catalyzes the formation of carbamoyl phosphate from the ammonia moiety of glutamine, carbonate, and phosphate donated by ATP, constituting the first step of 2 biosynthetic pathways, one leading to arginine and/or urea and the other to pyrimidine nucleotides. The small subunit (glutamine amidotransferase) binds and cleaves glutamine to supply the large subunit with the substrate ammonia.
  Evidence for the pathway: by sequence model
Step 1 of 1: Carbamoyl phosphate synthase large chain, gene carB (lmo1835), UniProt Q8Y665, EC 6.3.4.16, 6.3.5.5
  hydrogencarbonate + L-glutamine + 2 ATP + H2O = carbamoyl phosphate + L-glutamate + 2 ADP + phosphate + 2 H(+) [RHEA:18633]
  hydrogencarbonate + NH4(+) + 2 ATP = carbamoyl phosphate + 2 ADP + phosphate + 2 H(+) [RHEA:18029]
  Cofactors: Mg(2+), Mn(2+)
  Function: Large subunit of the glutamine-dependent carbamoyl phosphate synthetase (CPSase). CPSase catalyzes the formation of carbamoyl phosphate from the ammonia moiety of glutamine, carbonate, and phosphate donated by ATP, constituting the first step of 2 biosynthetic pathways, one leading to arginine and/or urea and the other to pyrimidine nucleotides. The large subunit (synthetase) binds the substrates ammonia (free or transferred from glutamine from the small subunit), hydrogencarbonate and ATP and carries out an ATP-coupled ligase reaction, activating hydrogencarbonate by forming carboxy phosphate which reacts with ammonia to form carbamoyl phosphate.
  Evidence for the pathway: by sequence model

Sub-pathway: L-arginine from L-ornithine and carbamoyl phosphate
Step 1 of 3: Ornithine carbamoyltransferase, gene argF (lmo1587), UniProt Q8Y6U5, EC 2.1.3.3
  carbamoyl phosphate + L-ornithine = L-citrulline + phosphate + H(+) [RHEA:19513]
  Location: Cytoplasm
Step 2 of 3: Argininosuccinate synthase, gene argG (lmo2090), UniProt Q8Y5H2, EC 6.3.4.5
  L-citrulline + L-aspartate + ATP = 2-(N(omega)-L-arginino)succinate + AMP + diphosphate + H(+) [RHEA:10932]
  Location: Cytoplasm
  Evidence for the pathway: by sequence model
Step 3 of 3: Argininosuccinate lyase, gene argH (lmo2091), UniProt Q8Y5H1, EC 4.3.2.1
  2-(N(omega)-L-arginino)succinate = fumarate + L-arginine [RHEA:24020]
  Location: Cytoplasm
  Evidence for the pathway: by sequence model
